Candidate Homo sapiens genes, from OCR of the figure and alias matching: NMNAT1, NMNAT3, NMNAT2, FOXP3

Caption: Schematic of tryptophan catabolism via the kynurenine pathway. Indoleamine 2,3-dioxygenase (IDO) plays a key role in the regulation of the immune system. Increased kynurenine (KYN) and thioredoxin-1 (TRX1) secretion from cisplatin resistant (CR) cells further enhances expansion of the regulatory T cell (T reg) population. KF = kynurenine formamidase, NA= nicotinic acid, NAM= nicotinamide (NAM), NMNAT = nicotinamide mononucleotide adenylyltransferase 1–3, QPRTase = quinolinate phosphoribosyltransferase.
Paper: Cisplatin Resistance and Redox-Metabolic Vulnerability: A Second Alteration. Medhi Wangpaichitr, et al. Int J Mol Sci. 2021 Jul;22(14):7379. PMC8304747, F5
Pathway figure: Cisplatin Resistance and Redox-Metabolic Vulnerability: A Second Alteration
